Curated chemical-gene interactions, Comparative Toxicogenomics Database
Organism: Mus musculus

Effects on cell and tissue processes:
- [Methamphetamine results in decreased regulation of bile acid metabolic process] which results in decreased abundance of the compound, in Cecum (PMID 35688268)

Compound: Dehydrocholic Acid (MeSH D003685)
